Equation: N-acetylneuraminate + S-adenosyl-L-methionine = N-acetyl-8-O-methylneuraminate + S-adenosyl-L-homocysteine + H(+)
Left side:
- N-acetylneuraminate: CHEBI:35418; formula C11H18NO9, charge -1; SMILES CC(=O)N[C@H]1[C@H]([C@H](O)[C@H](O)CO)OC(O)(C(=O)[O-])C[C@@H]1O
- S-adenosyl-L-methionine [S-adenosyl-L-methionine zwitterion]: CHEBI:59789; formula C15H23N6O5S, charge 1; SMILES C[S+](CC[C@H]([NH3+])C(=O)[O-])C[C@H]1O[C@@H](n2cnc3c(N)ncnc32)[C@H](O)[C@@H]1O
Right side:
- N-acetyl-8-O-methylneuraminate: CHEBI:234417; formula C12H20NO9, charge -1; SMILES CO[C@H](CO)[C@@H](O)[C@@H]1OC(O)(C(=O)[O-])C[C@H](O)[C@H]1NC(C)=O
- S-adenosyl-L-homocysteine [S-adenosyl-L-homocysteine zwitterion]: CHEBI:57856; formula C14H20N6O5S, charge 0; SMILES Nc1ncnc2c1ncn2[C@@H]1O[C@H](CSCC[C@H]([NH3+])C(=O)[O-])[C@@H](O)[C@H]1O
- H(+) [hydron]: CHEBI:15378; formula H, charge 1; SMILES [H+]
Reaction SMILES (left to right): [H][C@@]1([C@H](O)[C@H](O)CO)OC(O)(C(=O)[O-])C[C@H](O)[C@H]1NC(C)=O.C[S+](CC[C@H]([NH3+])C(=O)[O-])C[C@H]1O[C@@H](N2C=NC3=C2N=CN=C3N)[C@H](O)[C@@H]1O>>[H][C@@]1([C@H](O)[C@@H](CO)OC)OC(O)(C(=O)[O-])C[C@H](O)[C@H]1NC(C)=O.NC1=NC=NC2=C1N=CN2[C@@H]1O[C@H](CSCC[C@H]([NH3+])C(=O)[O-])[C@@H](O)[C@H]1O.[H+]
Status: approved, chemically balanced.

Literature: PMID:9490063

Enzyme classification: EC 2.1.1.402, sialate 8-O-methyltransferase
Cross-references: MetaCyc RXN-25066; KEGG R13501
Rhea entry RHEA:85499.
